Reaction: H+ + NADPH + D-Allose <-> NADP+ + D-Allitol (SABIO-RK)
MetaNetX Reaction: MNXR130061